S-nitrosylation
Organism: Homo sapiens
Source: UniProt keyword, keyword

Members (65):
ACADVL, ANXA5, APEX1, ATG4B, CASP3, CDK2, CTNNB1, DAO, DDAH1, DNM1L, DPYSL2, EGLN1, EZR, FASN, GAPDH, GJA1, GPC1, HBB, HBG1, HBG2, HDAC1, HDAC2, HIF1A, HMOX2, HRAS, HSP90AA1, HSP90AB1, IKBKB, INSR, IRS1, ISG15, KCNJ12, KCNJ14, KCNJ2, KEAP1, MAP1B, MAPK8, MAT1A, MSN, NFKB1, ODC1, PANX1, PKM, PPIB, PPIF, PRKN, PTGS2, PTPN1, PTPN2, RASD1
RELA, RILPL1, RYR1, S100A1, S100A8, S100A9, SFTPD, SIRT1, SLC25A4, SRR, TGM2, TRIM72, TXN, VIM, XIAP